ribonucleoside-5'-triphosphate:formate 2'-oxidoreductase
KEGG reaction R11592

[Equation]
Ribonucleoside triphosphate + Formate <=> Deoxynucleoside triphosphate + CO2 + H2O

[Compounds]
H2O (C00001, H2O)
CO2 (C00011, CO2)
Formate (C00058, CH2O2)
Deoxynucleoside triphosphate (C00677, C5H12O12P3R)
Ribonucleoside triphosphate (C03802, C5H12O13P3R)

[Substrate-product pairs]
Deoxynucleoside triphosphate / Ribonucleoside triphosphate (RC00613)

[Enzymes]
ribonucleoside-triphosphate reductase (formate) (EC 1.1.98.6)

[Cross-references]
RHEA: 51479
